Reaction: diphosphate + neoabietadiene = ent-copalyl diphosphate
Mass and charge balanced.
Compounds:
- diphosphate (MNXM11; chebi:33019), HO7P2, charge -3, SMILES [H]OP(=O)([O-])OP(=O)([O-])[O-]
- neoabietadiene (MNXM5848; chebi:29651), C20H32, charge 0, SMILES CC(C)=C1C=C2CC[C@H]3C(C)(C)CCC[C@]3(C)[C@H]2CC1
- ent-copalyl diphosphate (MNXM720; chebi:58553), C20H33O7P2, charge -3, SMILES C=C1CC[C@@H]2C(C)(C)CCC[C@@]2(C)[C@@H]1CC/C(C)=C/COP(=O)([O-])OP(=O)([O-])[O-]

The same reaction in each source database:
- ModelSEED: Copalyl diphosphate = PPi + H+ + Neoabietadiene

Names: ent-Copalyl-diphosphate diphosphate-lyase [ent-abieta-8(14),12-diene-forming]; R06303; neoabietadiene synthase; levopimaradiene synthase
EC numbers: 4.2.3.-; 4.2.3.32 (levopimaradiene synthase)
Source identifiers: ModelSEED rxn04177
MetaNetX MNXR134612
